chloride channel protein, CIC family
KEGG ortholog K03281
Symbol: clcA, clcB, CLC-E, CLC-F

## Functional classification
* KEGG Orthology (KO) > Brite Hierarchies > Protein families: signaling and cellular processes > Transporters
* Transporters > Other transporters > Electrochemical potential-driven transporters

## Genes in model organisms
* Arabidopsis thaliana (thale cress): CLC-F, CLC-E
* Escherichia coli K-12 MG1655: clcA, clcB, yfeO
* Oryza sativa japonica (Japanese rice): 4330553, 4345939, 9267257
* Mycobacterium tuberculosis H37Rv: Rv0143c
* Synechocystis sp. PCC 6803: sll0855, sll1864, slr0617

## Cross-references
* COG: COG0038
* GO: 0005247
* TC: 2.A.49.4 2.A.49.5 2.A.49.6 2.A.49.7 2.A.49.8 2.A.49.9

## References
* Iyer R et al. A biological role for prokaryotic ClC chloride channels. Nature 419:715-8 (2002) doi:10.1038/nature01000
* Marmagne A et al. Two members of the Arabidopsis CLC (chloride channel) family, AtCLCe and AtCLCf, are associated with thylakoid and Golgi membranes, respectively. J Exp Bot 58:3385-93 (2007) doi:10.1093/jxb/erm187
